MNXR167743: reaction in the MetaNetX namespace

Reaction: an N-acylethanolamine + H2O = a fatty acid + ethanolamine
Not balanced or not checked.
Compounds:
- an N-acylethanolamine (MNXM1108253; chebi:52640), C3H6NO2*, charge 0, SMILES [*]C(=O)NCCO
- H2O (WATER; mnx:WATER), H2O, charge 0, SMILES [H]O[H]
- a fatty acid (MNXM1371144; chebi:28868), CO2*, charge -1, SMILES [*]C(=O)[O-]
- ethanolamine (MNXM218; chebi:57603), C2H8NO, charge 1, SMILES [NH3+]CCO

The same reaction in each source database:
- Rhea 39995: an N-acylethanolamine + H2O = ethanolamine + a fatty acid
